MNXR94732: Xenobiotic transport

Reaction: 4-nitrocatechol (MNXM1982) [side 1] = 4-nitrocatechol (MNXM1982) [side 2]
Mass and charge balanced. Transport between compartments.
Compounds:
- 4-nitrocatechol (MNXM1982; chebi:57730), C6H4NO4, charge -1, SMILES O=[N+]([O-])C1=CC=C([O-])C(O)=C1

The same reaction in each source database:
- BiGG 24NPHte (Xenobiotic transport): 2,4 dihydroxy nitrophenol [cytosol] = 2,4 dihydroxy nitrophenol [extracellular]
- BiGG EX_24nph_e (2,4 dihydroxy nitrophenol exchange): 2,4 dihydroxy nitrophenol [model boundary] = 2,4 dihydroxy nitrophenol [extracellular]
- VMH 24NPHte: 2-hydroxy-4-nitrophenolate [extracellular] => 2-hydroxy-4-nitrophenolate [cytosol]
